Possible Homo sapiens genes, matched automatically to the figure's text: EGFR, JAK1, JAK2, TYK2, JAK3, STAT3, RAC1, MIR125A

Caption: HPV modulation of the STAT3 signalling pathway. Diagram of STAT3 signalling. The interaction of the HPV proteins is highlighted. (a) HPV E6 induces IL-6 expression via a Rac1/NFκB signalling axis, resulting in autocrine/paracrine STAT3 signalling. (b) HPV E6 induces the degradation of p53, resulting in the reduction of the STAT3-targetting miRNAs miR-125a and Let-7a. (c) HPV E5, E6 and E7 can all induce EGFR signalling, which leads to downstream STAT3 activation. The effect of viral infection and the HPV genome is not included in the figure but is discussed in the text. IL, interleukin; EGF, epidermal growth factor; EGFR, EGF receptor; GM-CSF, granulocyte macrophage colony stimulating factor; SFKs, Src family kinases; GAS, gamma interferon activation site; E6-AP, E6-associated protein; NEMO, NFκB essential modifier; IκBα, inhibitor of NFκBα; IKK, IκB kinase. Figure created using BioRENDER.com.
Paper: Manipulation of JAK/STAT Signalling by High-Risk HPVs: Potential Therapeutic Targets for HPV-Associated Malignancies. Ethan L. Morgan, et al. Viruses. 2020 Sep;12(9):977. PMC7552066, F6
Pathway figure: HPV modulation of the STAT3 signalling pathway
